Phosphatase-2A-leucine-methyl-ester (cpd27856) in ModelSEED biochemistry

formula C7H15NO2R, charge 1; SMILES *[NH2+][C@@H](CC(C)C)C(=O)OC

Synonyms: C-terminal L-leucine methyl ester residue; a C-terminal [phosphatase 2A protein]-leucine methyl ester; a [phosphatase 2A protein] C-terminal L-leucine methyl ester

MetaCyc Phosphatase-2A-leucine-methyl-ester; ChEBI 90517

Formed in:
- S-Adenosyl-L-methionine + Phosphatase-2A-leucine <=> S-Adenosyl-homocysteine + Phosphatase-2A-leucine-methyl-ester (rxn22773, EC 2.1.1.233)
Consumed in:
- H2O + Phosphatase-2A-leucine-methyl-ester <=> H+ + Methanol + Phosphatase-2A-leucine (rxn22776, EC 3.1.1.89)